Curated model of A. baumannii AYE (BioModels MODEL2406250007): Sulfur metabolism
Organism: Acinetobacter baumannii AYE
6 reactions and 6 genes.

reaction | equation | compartment | EC | gene rule | PMID
SADT: Sulfate adenylyltransferase | ATP + H+ + Sulfate → Adenosine 5'-phosphosulfate + Diphosphate | cytosol | 2.7.7.4 | ABAYE_RS13930 and ABAYE_RS13935 | -
ADSK: Adenylyl-sulfate kinase | Adenosine 5'-phosphosulfate + ATP → ADP + H+ + 3'-Phosphoadenylyl sulfate | cytosol | 2.7.1.25 | ABAYE_RS13930 | -
PAPSR: Phosphoadenylyl-sulfate reductase (thioredoxin) | 3'-Phosphoadenylyl sulfate + Reduced thioredoxin → 2 H+ + Adenosine 3',5'-bisphosphate + Sulfite + Oxidized thioredoxin | cytosol | 1.8.4.8 | ABAYE_RS04095 | -
BPNT: 3',5'-bisphosphate nucleotidase | H2O + Adenosine 3',5'-bisphosphate → AMP + Phosphate | cytosol | 3.1.3.7, 3.1.3.97 | ABAYE_RS10415 | -
SULR: Sulfite reductase (NADPH2) | 5 H+ + 3 NADPH + Sulfite → 3 H2O + Hydrogen sulfide + 3 NADP+ | cytosol | 1.8.1.2 | ABAYE_RS03715 or ABAYE_RS03975 | -
SULRSI | 3 H2O + 3 NADP+ + Selenite → 4 H+ + 3 NADPH + Selenate | cytosol | - | ABAYE_RS03715 | -